MNXR161874: Phospholipid: diacylglycerol acyltransferase (16:0/20:4(5Z,8Z,11Z,14Z)/16:0)

Reaction: 1,2-Diacyl-sn-glycerol(16:0/20:4(5Z,8Z,11Z,14Z)) (MNXM1091516) + Phosphatidylcholine(22:6(4Z,7Z,10Z,13Z,16Z,19Z)/16:0) (MNXM1093810) = 1-22:6(4Z,7Z,10Z,13Z,16Z,19Z)-2-lysophosphatidylcholine (MNXM1091655) + Triacylglycerol (16:0/20:4(5Z,8Z,11Z,14Z)/16:0) (MNXM1094179)
Not balanced or not checked.
Compounds:
- 1,2-Diacyl-sn-glycerol(16:0/20:4(5Z,8Z,11Z,14Z)) (MNXM1091516; biggM:12dgr160204n6)
- Phosphatidylcholine(22:6(4Z,7Z,10Z,13Z,16Z,19Z)/16:0) (MNXM1093810; biggM:pc226n3160)
- 1-22:6(4Z,7Z,10Z,13Z,16Z,19Z)-2-lysophosphatidylcholine (MNXM1091655; biggM:1agpc226)
- Triacylglycerol (16:0/20:4(5Z,8Z,11Z,14Z)/16:0) (MNXM1094179; biggM:tag160204n6160)

The same reaction in each source database:
- BiGG PLDAGAT_PALM_ARA_PALM_PC_7_c (Phospholipid: diacylglycerol acyltransferase (16:0/20:4(5Z,8Z,11Z,14Z)/16:0)): 1-22:6(4Z,7Z,10Z,13Z,16Z,19Z)-2-lysophosphatidylcholine + Triacylglycerol (16:0/20:4(5Z,8Z,11Z,14Z)/16:0) = Phosphatidylcholine(22:6(4Z,7Z,10Z,13Z,16Z,19Z)/16:0) + 1,2-Diacyl-sn-glycerol(16:0/20:4(5Z,8Z,11Z,14Z))
